L-Seryl-tRNA(Ser)
KEGG compound C02553

## Properties
- Formula: C13H22NO12PR2(C5H8O6PR)n

## Reactions
- ATP + L-Serine + tRNA(Ser) <=> AMP + Diphosphate + L-Seryl-tRNA(Ser) (R03662, EC 6.1.1.11)

## Pathways
- Aminoacyl-tRNA biosynthesis (map00970)

## Comment
- Generic compound in reaction hierarchy

## Cross-references
- PubChem: 5554
